MNXR202800: reaction in the MetaNetX namespace

Reaction: D-isoleucine (MNXM11281) + O2 (MNXM735438) + H2O (WATER) = NH4(+) (MNXM729302) + H2O2 (MNXM732620) + (R)-3-methyl-2-oxopentanoate (MNXM94056)
Mass and charge balanced.

The same reaction in each source database:
- Rhea 78235: D-isoleucine + O2 + H2O = (R)-3-methyl-2-oxopentanoate + H2O2 + NH4(+)
